Possible Homo sapiens genes, matched automatically to the figure's text: TNF, GPX4, LPO

Caption: Mechanisms by which immune-mediated inflammation regulates ferroptosis: 1. Macrophage polarization: M1 macrophages release pro-inflammatory cytokines, including TNF-α and IL-6, which enhance intracellular oxidative stress and increase LPO accumulation, thereby promoting ferroptosis in macrophages. M1 macrophages also produce ROS, further depleting intracellular GSH and inhibiting GPX4 activity, thereby compromising the cellular antioxidant defense system. Additionally, M1 macrophages disrupt iron homeostasis by upregulating TFR1 and downregulating ferroportin, leading to intracellular free iron overload and amplification of the Fenton reaction. 2. T cell subpopulation–mediated regulation: IFN-γ secreted by Th1 cells inhibits ferroptosis via activation of the JAK–STAT signaling pathway. In contrast, Tregs maintain GPX4 stability and suppress ferroptosis through IL-10, which exerts its effects via multiple pathways. This figure was created using BioRender (biorender.com)
Paper: Recent advances in the interaction of ferroptosis and immune-mediated inflammation in cardiovascular disease: mechanisms and therapeutic potential. Zhihao Wang, et al. Front Immunol. 2025 Nov 27;16(NA). PMC12695618, F2
Pathway figure: Mechanisms by which immune-mediated inflammation regulates ferroptosis: 1
